KCNJ2: pathway-derived functional interactions
Reactome functional interaction network. Organism: Homo sapiens.

- KCNJ2 is acted on by [catalysis, same complex, shared input] GABBR1, GABBR2.
- KCNJ2 is functionally linked, without direction, to [same complex, shared input] GNB1, GNG2.
- KCNJ2 is functionally linked, without direction, to [same complex] KCNJ10, KCNJ12, KCNJ16, KCNJ4.